VAC14 (SGD:S000004378)
GO-CAM causal activity model. Organism: Saccharomyces cerevisiae S288C.

Annotated activities:
- VAC14 acts in phosphatidylinositol biosynthetic process [genetic interaction: PMID 11889142]
- VAC14 acts in positive regulation of phosphorylation (part of cellular hyperosmotic response; input FAB1) [genetic interaction: PMID 11889142]
- VAC14 acts in protein localization to vacuolar membrane (input FIG4) [mutant phenotype: PMID 14528018]
- VAC14 acts in positive regulation of phosphorylation (input FAB1) [genetic interaction: PMID 14528018]
- VAC14 has protein-macromolecule adaptor activity [mutant phenotype: PMID 19037259]
Other statements:
- VAC14 (located in fungal-type vacuole membrane) [direct assay: PMID 14528018]
- VAC14 (part of PAS complex) [physical interaction: PMID 19037259]